Equation: (R)-4'-phosphopantetheine + ATP + H(+) = 3'-dephospho-CoA + diphosphate
Left side:
- (R)-4'-phosphopantetheine [D-pantetheine 4'-phosphate(2−)]: CHEBI:61723; formula C11H21N2O7PS, charge -2; SMILES CC(C)(COP(=O)([O-])[O-])[C@@H](O)C(=O)NCCC(=O)NCCS
- ATP [ATP(4−)]: CHEBI:30616; formula C10H12N5O13P3, charge -4; SMILES Nc1ncnc2c1ncn2[C@@H]1O[C@H](COP(=O)([O-])OP(=O)([O-])OP(=O)([O-])[O-])[C@@H](O)[C@H]1O
- H(+) [hydron]: CHEBI:15378; formula H, charge 1; SMILES [H+]
Right side:
- 3'-dephospho-CoA [3'-dephospho-CoA(2−)]: CHEBI:57328; formula C21H33N7O13P2S, charge -2; SMILES CC(C)(COP(=O)([O-])OP(=O)([O-])OC[C@H]1O[C@@H](n2cnc3c(N)ncnc32)[C@H](O)[C@@H]1O)[C@@H](O)C(=O)NCCC(=O)NCCS
- diphosphate [diphosphate(3−)]: CHEBI:33019; formula HO7P2, charge -3; SMILES O=P([O-])([O-])OP(=O)([O-])O
Reaction SMILES (left to right): CC(C)(COP(=O)([O-])[O-])[C@@H](O)C(=O)NCCC(=O)NCCS.NC1=NC=NC2=C1N=CN2[C@@H]1O[C@H](COP(=O)([O-])OP(=O)([O-])OP(=O)([O-])[O-])[C@@H](O)[C@H]1O.[H+]>>CC(C)(COP(=O)([O-])OP(=O)([O-])OC[C@H]1O[C@@H](N2C=NC3=C2N=CN=C3N)[C@H](O)[C@@H]1O)[C@@H](O)C(=O)NCCC(=O)NCCS.O=P([O-])([O-])OP(=O)([O-])O
Status: approved, chemically balanced.

Enzymes curated in Swiss-Prot (681 proteins, 680 organisms):
- Arabidopsis thaliana (Mouse-ear cress): COAD (Q9ZPV8; experimental; PMID:12860978, PMID:18621975)
- Escherichia coli (strain K12): coaD (P0A6I6; experimental; PMID:10480925, PMID:17873050)
- Helicobacter pylori (strain ATCC 700392 / 26695) (Campylobacter pylori): coaD (O26010; experimental; PMID:24040220)
- Homo sapiens (Human): COASY (Q13057; physiological direction left-to-right; experimental; PMID:11923312, PMID:24360804)
- Mus musculus (Mouse): Coasy (Q9DBL7; physiological direction left-to-right; experimental; PMID:11980892)
- Mycobacterium tuberculosis (strain ATCC 25618 / H37Rv): coaD (P9WPA5; experimental; PMID:20851704)
- Staphylococcus aureus (strain MW2): coaD (P63820; experimental; PMID:24041904)
- Streptococcus pneumoniae (strain ATCC BAA-255 / R6): coaD (Q8DNE6; experimental; PMID:24041904)
- Sus scrofa (Pig): COASY (Q8MIR4; physiological direction left-to-right; experimental; PMID:11994049, PMID:6312972)
- Acaryochloris marina (strain MBIC 11017): coaD (B0CAI3; by sequence model)
- Acetivibrio thermocellus (strain ATCC 27405 / DSM 1237 / JCM 9322 / NBRC 103400 / NCIMB 10682 / NRRL B-4536 / VPI 7372) (Clostridium thermocellum): coaD (A3DEX9; by sequence model)
- Acidiphilium cryptum (strain JF-5): coaD (A5FXQ8; by sequence model)
- Acidothermus cellulolyticus (strain ATCC 43068 / DSM 8971 / 11B): coaD (A0LV90; by sequence model)
- Acidovorax ebreus (strain TPSY) (Diaphorobacter sp. (strain TPSY)): coaD (B9MF03; by sequence model)
- Acidovorax sp. (strain JS42): coaD (A1WBK4; by sequence model)
- Acinetobacter baumannii (strain ACICU): coaD (B2HUN5; by sequence model)
- Acinetobacter baumannii (strain AYE): coaD (B0V8I3; by sequence model)
- Acinetobacter baumannii (strain SDF): coaD (B0VTH7; by sequence model)
- Acinetobacter baylyi (strain ATCC 33305 / BD413 / ADP1): coaD (Q6F8K0; by sequence model)
- Actinobacillus pleuropneumoniae serotype 3 (strain JL03): coaD (B0BQ73; by sequence model)
- Actinobacillus pleuropneumoniae serotype 5b (strain L20): coaD (A3N1D7; by sequence model)
- Actinobacillus pleuropneumoniae serotype 7 (strain AP76): coaD (B3GY20; by sequence model)
- Actinobacillus succinogenes (strain ATCC 55618 / DSM 22257 / CCUG 43843 / 130Z): coaD (A6VM51; by sequence model)
- Aeromonas hydrophila subsp. hydrophila (strain ATCC 7966 / DSM 30187 / BCRC 13018 / CCUG 14551 / JCM 1027 / KCTC 2358 / NCIMB 9240 / NCTC 8049): coaD (A0KEN4; by sequence model)
- Aeromonas salmonicida (strain A449): coaD (A4STC9; by sequence model)
- Afipia carboxidovorans (strain ATCC 49405 / DSM 1227 / KCTC 32145 / OM5) (Oligotropha carboxidovorans): coaD (B6JFC5; by sequence model)
- Agathobacter rectalis (strain ATCC 33656 / DSM 3377 / JCM 17463 / KCTC 5835 / VPI 0990) (Eubacterium rectale): coaD (C4Z9Y1; by sequence model)
- Agrobacterium fabrum (strain C58 / ATCC 33970) (Agrobacterium tumefaciens (strain C58)): coaD (Q8UES4; by sequence model)
- Aliivibrio fischeri (strain ATCC 700601 / ES114) (Vibrio fischeri): coaD (Q5E8L9; by sequence model)
- Aliivibrio fischeri (strain MJ11) (Vibrio fischeri): coaD (B5FFG3; by sequence model)
- Aliivibrio salmonicida (strain LFI1238) (Vibrio salmonicida (strain LFI1238)): coaD (B6EPN7; by sequence model)
- Alkalilimnicola ehrlichii (strain ATCC BAA-1101 / DSM 17681 / MLHE-1): coaD (Q0A592; by sequence model)
- Alkaliphilus metalliredigens (strain QYMF): coaD (A6TRV0; by sequence model)
- Alkaliphilus oremlandii (strain OhILAs) (Clostridium oremlandii (strain OhILAs)): coaD (A8MHA0; by sequence model)
- Allochromatium vinosum (strain ATCC 17899 / DSM 180 / NBRC 103801 / NCIMB 10441 / D) (Chromatium vinosum): coaD (P71154; by sequence model)
- Alteromonas mediterranea (strain DSM 17117 / CIP 110805 / LMG 28347 / Deep ecotype): coaD (B4S2C7; by sequence model)
- Anaeromyxobacter dehalogenans (strain 2CP-C): coaD (Q2IIM3; by sequence model)
- Anaeromyxobacter dehalogenans (strain ATCC BAA-258 / DSM 21875 / 2CP-1): coaD (B8J9D7; by sequence model)
- Anaeromyxobacter sp. (strain Fw109-5): coaD (A7HC22; by sequence model)
- Anaeromyxobacter sp. (strain K): coaD (B4UCU5; by sequence model)
- Anoxybacillus flavithermus (strain DSM 21510 / WK1): coaD (B7GGK2; by sequence model)
- Aquifex aeolicus (strain VF5): coaD (O66614; by sequence model)
- Archaeoglobus fulgidus (strain ATCC 49558 / DSM 4304 / JCM 9628 / NBRC 100126 / VC-16): coaD (O28077; by sequence model)
- Aromatoleum aromaticum (strain DSM 19018 / LMG 30748 / EbN1) (Azoarcus sp. (strain EbN1)): coaD (Q5P730; by sequence model)
- Arthrobacter sp. (strain FB24): coaD (A0JXW3; by sequence model)
- Azoarcus olearius: coaD (A1K3H4; by sequence model)
- Azotobacter vinelandii (strain DJ / ATCC BAA-1303): coaD (C1DIB2; by sequence model)
- Bacillus anthracis: coaD (Q81W43; by sequence model)
- Bacillus anthracis (strain A0248): coaD (C3P6T7; by sequence model)
- Bacillus anthracis (strain CDC 684 / NRRL 3495): coaD (C3LHZ4; by sequence model)
- Bacillus cereus (strain 03BB102): coaD (C1EPU3; by sequence model)
- Bacillus cereus (strain AH187): coaD (B7HMA9; by sequence model)
- Bacillus cereus (strain AH820): coaD (B7JK17; by sequence model)
- Bacillus cereus (strain ATCC 10987 / NRS 248): coaD (Q732D8; by sequence model)
- Bacillus cereus (strain ATCC 14579 / DSM 31 / CCUG 7414 / JCM 2152 / NBRC 15305 / NCIMB 9373 / NCTC 2599 / NRRL B-3711): coaD (Q819P1; by sequence model)
- Bacillus cereus (strain B4264): coaD (B7H6R5; by sequence model)
- Bacillus cereus (strain G9842): coaD (B7IVG6; by sequence model)
- Bacillus cereus (strain Q1): coaD (B9IW07; by sequence model)
- Bacillus cereus (strain ZK / E33L): coaD (Q635Z7; by sequence model)
- Bacillus cytotoxicus (strain DSM 22905 / CIP 110041 / 391-98 / NVH 391-98): coaD (A7GRV8; by sequence model)
- Bacillus licheniformis (strain ATCC 14580 / DSM 13 / JCM 2505 / CCUG 7422 / NBRC 12200 / NCIMB 9375 / NCTC 10341 / NRRL NRS-1264 / Gibson 46): coaD (Q65JZ9; by sequence model)
- Bacillus mycoides (strain KBAB4) (Bacillus weihenstephanensis): coaD (A9VU91; by sequence model)
- Bacillus pumilus (strain SAFR-032): coaD (A8FCW1; by sequence model)
- Bacillus subtilis (strain 168): coaD (O34797; by sequence model)
- Bacillus thuringiensis (strain Al Hakam): coaD (A0RHU9; by sequence model)
- Bacillus thuringiensis subsp. konkukian (strain 97-27): coaD (Q6HEN5; by sequence model)
- Bacillus velezensis (strain DSM 23117 / BGSC 10A6 / LMG 26770 / FZB42) (Bacillus amyloliquefaciens subsp. plantarum): coaD (A7Z4C5; by sequence model)
- Bacteroides fragilis (strain ATCC 25285 / DSM 2151 / CCUG 4856 / JCM 11019 / LMG 10263 / NCTC 9343 / Onslow / VPI 2553 / EN-2): coaD (Q5L7F1; by sequence model)
- Bacteroides fragilis (strain YCH46): coaD (Q64MK4; by sequence model)
- Bacteroides thetaiotaomicron (strain ATCC 29148 / DSM 2079 / JCM 5827 / CCUG 10774 / NCTC 10582 / VPI-5482 / E50): coaD (Q8A3C0; by sequence model)
- Bartonella bacilliformis (strain ATCC 35685 / KC583 / Herrer 020/F12,63): coaD (Q8RT67; by sequence model)
- Bartonella henselae (strain ATCC 49882 / DSM 28221 / CCUG 30454 / Houston 1) (Rochalimaea henselae): coaD (Q6G304; by sequence model)
- Bartonella quintana (strain Toulouse) (Rochalimaea quintana): coaD (Q6FZG1; by sequence model)
- Bartonella tribocorum (strain DSM 28219 / CCUG 45778 / CIP 105476 / IBS 506): coaD (A9IVT5; by sequence model)
- Bdellovibrio bacteriovorus (strain ATCC 15356 / DSM 50701 / NCIMB 9529 / HD100): coaD (Q6MQ60; by sequence model)
- Beijerinckia indica subsp. indica (strain ATCC 9039 / DSM 1715 / NCIMB 8712): coaD (B2IHR4; by sequence model)
- Bifidobacterium animalis subsp. lactis (strain AD011): coaD (B8DVS0; by sequence model)
- Bifidobacterium longum (strain DJO10A): coaD (B3DTL4; by sequence model)
- Bifidobacterium longum (strain NCC 2705): coaD (Q8G7H5; by sequence model)
- Bifidobacterium longum subsp. infantis (strain ATCC 15697 / DSM 20088 / JCM 1222 / NCTC 11817 / S12): coaD (B7GN19; by sequence model)
- Blochmanniella pennsylvanica (strain BPEN): coaD (Q491X2; by sequence model)
- Bordetella avium (strain 197N): coaD (Q2KY40; by sequence model)
- Bordetella bronchiseptica (strain ATCC BAA-588 / NCTC 13252 / RB50) (Alcaligenes bronchisepticus): coaD (Q7WNU4; by sequence model)
- Bordetella parapertussis (strain 12822 / ATCC BAA-587 / NCTC 13253): coaD (Q7W154; by sequence model)
- Bordetella pertussis (strain Tohama I / ATCC BAA-589 / NCTC 13251): coaD (Q7VTP4; by sequence model)
- Bordetella petrii (strain ATCC BAA-461 / DSM 12804 / CCUG 43448 / CIP 107267 / Se-1111R): coaD (A9I6L9; by sequence model)
- Borrelia duttonii (strain Ly): coaD (B5RMP6; by sequence model)
- Borrelia garinii subsp. bavariensis (strain ATCC BAA-2496 / DSM 23469 / PBi) (Borreliella bavariensis): coaD (Q660H0; by sequence model)
- Borrelia hermsii (strain HS1 / DAH): coaD (B2S145; by sequence model)
- Borrelia recurrentis (strain A1): coaD (B5RQ42; by sequence model)
- Borrelia turicatae (strain 91E135): coaD (A1R0C7; by sequence model)
- Borreliella afzelii (strain PKo) (Borrelia afzelii): coaD (Q0SMF3; by sequence model)
- Borreliella burgdorferi (strain ATCC 35210 / DSM 4680 / CIP 102532 / B31) (Borrelia burgdorferi): coaD (O51645; by sequence model)
- Borreliella burgdorferi (strain ZS7) (Borrelia burgdorferi): coaD (B7J0E9; by sequence model)
- Brachyspira hyodysenteriae (strain ATCC 49526 / WA1): coaD (C0R0Q0; by sequence model)
- Bradyrhizobium diazoefficiens (strain JCM 10833 / BCRC 13528 / IAM 13628 / NBRC 14792 / USDA 110): coaD (Q89L55; by sequence model)
- Bradyrhizobium sp. (strain BTAi1 / ATCC BAA-1182): coaD (A5EJR7; by sequence model)
- Bradyrhizobium sp. (strain ORS 278): coaD (A4YV23; by sequence model)
- Brucella abortus (strain 2308): coaD (Q2YPY4; by sequence model)
- Brucella abortus (strain S19): coaD (B2S5U8; by sequence model)
- Brucella abortus biovar 1 (strain 9-941): coaD (Q57D42; by sequence model)
- Brucella anthropi (strain ATCC 49188 / DSM 6882 / CCUG 24695 / JCM 21032 / LMG 3331 / NBRC 15819 / NCTC 12168 / Alc 37) (Ochrobactrum anthropi): coaD (A6X0Z2; by sequence model)
- Brucella canis (strain ATCC 23365 / NCTC 10854 / RM-666): coaD (A9M5A7; by sequence model)
- Brucella melitensis biotype 1 (strain ATCC 23456 / CCUG 17765 / NCTC 10094 / 16M): coaD (P63814; by sequence model)
- Brucella melitensis biotype 2 (strain ATCC 23457): coaD (C0RJ68; by sequence model)
- Brucella ovis (strain ATCC 25840 / 63/290 / NCTC 10512): coaD (A5VQM2; by sequence model)
- Brucella suis (strain ATCC 23445 / NCTC 10510): coaD (B0CGP5; by sequence model)
- Brucella suis biovar 1 (strain 1330): coaD (P63815; by sequence model)
- Buchnera aphidicola subsp. Acyrthosiphon pisum (strain 5A): coaD (B8D8E6; by sequence model)
- Buchnera aphidicola subsp. Acyrthosiphon pisum (strain APS) (Acyrthosiphon pisum symbiotic bacterium): coaD (P57643; by sequence model)
- Buchnera aphidicola subsp. Acyrthosiphon pisum (strain Tuc7): coaD (B8D8A3; by sequence model)
- Buchnera aphidicola subsp. Schizaphis graminum (strain Sg): coaD (Q9Z613; by sequence model)
- Burkholderia ambifaria (strain ATCC BAA-244 / DSM 16087 / CCUG 44356 / LMG 19182 / AMMD) (Burkholderia cepacia (strain AMMD)): coaD (Q0BBQ0; by sequence model)
- Burkholderia ambifaria (strain MC40-6): coaD (B1YN57; by sequence model)
- Burkholderia cenocepacia (strain ATCC BAA-245 / DSM 16553 / LMG 16656 / NCTC 13227 / J2315 / CF5610) (Burkholderia cepacia (strain J2315)): coaD (B4EAQ8; by sequence model)
- Burkholderia cenocepacia (strain HI2424): coaD (A0KAN0; by sequence model)
- Burkholderia lata (strain ATCC 17760 / DSM 23089 / LMG 22485 / NCIMB 9086 / R18194 / 383): coaD (Q39CT5; by sequence model)
- Burkholderia mallei (strain ATCC 23344): coaD (Q62FB8; by sequence model)
- Burkholderia mallei (strain NCTC 10229): coaD (A2S6B1; by sequence model)
- Burkholderia mallei (strain NCTC 10247): coaD (A3MQB0; by sequence model)
- Burkholderia mallei (strain SAVP1): coaD (A1UZP1; by sequence model)
- Burkholderia multivorans (strain ATCC 17616 / 249): coaD (A9AEW9; by sequence model)
- Burkholderia orbicola (strain AU 1054): coaD (Q1BTG1; by sequence model)
- Burkholderia orbicola (strain MC0-3): coaD (B1JYQ4; by sequence model)
- Burkholderia pseudomallei (strain 1106a): coaD (A3NR92; by sequence model)
- Burkholderia pseudomallei (strain 1710b): coaD (Q3JW91; by sequence model)
- Burkholderia pseudomallei (strain 668): coaD (A3N5J6; by sequence model)
- Burkholderia pseudomallei (strain K96243): coaD (Q63XM3; by sequence model)
- Burkholderia thailandensis (strain ATCC 700388 / DSM 13276 / CCUG 48851 / CIP 106301 / E264): coaD (Q2T1C2; by sequence model)
- Burkholderia vietnamiensis (strain G4 / LMG 22486) (Burkholderia cepacia (strain R1808)): coaD (A4JI00; by sequence model)
- Caldanaerobacter subterraneus subsp. tengcongensis (strain DSM 15242 / JCM 11007 / NBRC 100824 / MB4) (Thermoanaerobacter tengcongensis): coaD (Q8R9U9; by sequence model)
- Caldicellulosiruptor bescii (strain ATCC BAA-1888 / DSM 6725 / KCTC 15123 / Z-1320) (Anaerocellum thermophilum): coaD (B9MRM3; by sequence model)
- Caldicellulosiruptor saccharolyticus (strain ATCC 43494 / DSM 8903 / Tp8T 6331): coaD (A4XKE2; by sequence model)
- Campylobacter concisus (strain 13826): coaD (A7ZDJ9; by sequence model)
- Campylobacter curvus (strain 525.92): coaD (A7GYG9; by sequence model)
- Campylobacter fetus subsp. fetus (strain 82-40): coaD (A0RPD1; by sequence model)
- Campylobacter hominis (strain ATCC BAA-381 / DSM 21671 / CCUG 45161 / LMG 19568 / NCTC 13146 / CH001A): coaD (A7I1U3; by sequence model)
- Campylobacter jejuni (strain RM1221): coaD (Q5HV25; by sequence model)
- Campylobacter jejuni subsp. doylei (strain ATCC BAA-1458 / RM4099 / 269.97): coaD (A7H475; by sequence model)
- Campylobacter jejuni subsp. jejuni serotype O:2 (strain ATCC 700819 / NCTC 11168): coaD (Q9PPF2; by sequence model)
- Campylobacter jejuni subsp. jejuni serotype O:23/36 (strain 81-176): coaD (A1VZB5; by sequence model)
- Campylobacter jejuni subsp. jejuni serotype O:6 (strain 81116 / NCTC 11828): coaD (A8FLI0; by sequence model)
- Carboxydothermus hydrogenoformans (strain ATCC BAA-161 / DSM 6008 / Z-2901): coaD (Q3AC43; by sequence model)
- Caulobacter sp. (strain K31): coaD (B0SZS4; by sequence model)
- Caulobacter vibrioides (strain ATCC 19089 / CIP 103742 / CB 15) (Caulobacter crescentus): coaD (P58103; by sequence model)
- Caulobacter vibrioides (strain NA1000 / CB15N) (Caulobacter crescentus): coaD (B8GVE7; by sequence model)
- Cereibacter sphaeroides (strain ATCC 17023 / DSM 158 / JCM 6121 / CCUG 31486 / LMG 2827 / NBRC 12203 / NCIMB 8253 / ATH 2.4.1.) (Rhodobacter sphaeroides): coaD (Q3J263; by sequence model)
- Cereibacter sphaeroides (strain ATCC 17025 / ATH 2.4.3) (Rhodobacter sphaeroides): coaD (A4WSC5; by sequence model)
- Cereibacter sphaeroides (strain ATCC 17029 / ATH 2.4.9) (Rhodobacter sphaeroides): coaD (A3PK50; by sequence model)
- Chelativorans sp. (strain BNC1): coaD (Q11IH7; by sequence model)
- Chlorobaculum parvum (strain DSM 263 / NCIMB 8327) (Chlorobium vibrioforme subsp. thiosulfatophilum): coaD (B3QNZ9; by sequence model)
- Chlorobaculum tepidum (strain ATCC 49652 / DSM 12025 / NBRC 103806 / TLS) (Chlorobium tepidum): coaD (Q8KDS9; by sequence model)
- Chlorobium chlorochromatii (strain CaD3): coaD (Q3AQM9; by sequence model)
- Chlorobium limicola (strain DSM 245 / NBRC 103803 / 6330): coaD (B3ECH9; by sequence model)
- Chlorobium luteolum (strain DSM 273 / BCRC 81028 / 2530) (Pelodictyon luteolum): coaD (Q3B3M9; by sequence model)
- Chlorobium phaeobacteroides (strain BS1): coaD (B3EQL4; by sequence model)
- Chlorobium phaeobacteroides (strain DSM 266 / SMG 266 / 2430): coaD (A1BF85; by sequence model)
- Chloroflexus aggregans (strain MD-66 / DSM 9485): coaD (B8G6P2; by sequence model)
- Chloroflexus aurantiacus (strain ATCC 29364 / DSM 637 / Y-400-fl): coaD (B9LJG5; by sequence model)
- Chloroflexus aurantiacus (strain ATCC 29366 / DSM 635 / J-10-fl): coaD (A9WH99; by sequence model)
- Christiangramia forsetii (strain DSM 17595 / CGMCC 1.15422 / KT0803) (Gramella forsetii): coaD (A0M4U6; by sequence model)
- Chromobacterium violaceum (strain ATCC 12472 / DSM 30191 / JCM 1249 / CCUG 213 / NBRC 12614 / NCIMB 9131 / NCTC 9757 / MK): coaD (Q7NZ19; by sequence model)
- Chromohalobacter israelensis (strain ATCC BAA-138 / DSM 3043 / CIP 106854 / NCIMB 13768 / 1H11) (Chromohalobacter salexigens): coaD (Q1QTC8; by sequence model)
- Citrifermentans bemidjiense (strain ATCC BAA-1014 / DSM 16622 / JCM 12645 / Bem) (Geobacter bemidjiensis): coaD (B5EB44; by sequence model)
- Citrobacter koseri (strain ATCC BAA-895 / CDC 4225-83 / SGSC4696): coaD (A8ARM1; by sequence model)
- Clavibacter michiganensis subsp. michiganensis (strain NCPPB 382): coaD (A5CQP6; by sequence model)
- Clavibacter sepedonicus (Clavibacter michiganensis subsp. sepedonicus): coaD (B0REL6; by sequence model)
- Clostridium acetobutylicum (strain ATCC 824 / DSM 792 / JCM 1419 / IAM 19013 / LMG 5710 / NBRC 13948 / NRRL B-527 / VKM B-1787 / 2291 / W): coaD (Q97IB2; by sequence model)
- Clostridium beijerinckii (strain ATCC 51743 / NCIMB 8052) (Clostridium acetobutylicum): coaD (A6LSL2; by sequence model)
- Clostridium botulinum (strain 657 / Type Ba4): coaD (C3L0J4; by sequence model)
- Clostridium botulinum (strain ATCC 19397 / Type A): coaD (A7FW59; by sequence model)
- Clostridium botulinum (strain Alaska E43 / Type E3): coaD (B2V4C6; by sequence model)
- Clostridium botulinum (strain Eklund 17B / Type B): coaD (B2TJ12; by sequence model)
- Clostridium botulinum (strain Hall / ATCC 3502 / NCTC 13319 / Type A): coaD (A5I4S1; by sequence model)
- Clostridium botulinum (strain Kyoto / Type A2): coaD (C1FSR3; by sequence model)
- Clostridium botulinum (strain Langeland / NCTC 10281 / Type F): coaD (A7GG79; by sequence model)
- Clostridium botulinum (strain Loch Maree / Type A3): coaD (B1KX43; by sequence model)
- Clostridium botulinum (strain Okra / Type B1): coaD (B1IIK4; by sequence model)
- Clostridium kluyveri (strain ATCC 8527 / DSM 555 / NBRC 12016 / NCIMB 10680 / K1): coaD (A5N7Z7; by sequence model)
- Clostridium kluyveri (strain NBRC 12016): coaD (B9E1F8; by sequence model)
- Clostridium novyi (strain NT): coaD (A0Q101; by sequence model)
- Clostridium perfringens (strain 13 / Type A): coaD (Q8XJM7; by sequence model)
- Clostridium perfringens (strain ATCC 13124 / DSM 756 / JCM 1290 / NCIMB 6125 / NCTC 8237 / Type A): coaD (Q0TPM5; by sequence model)
- Clostridium perfringens (strain SM101 / Type A): coaD (Q0SS92; by sequence model)
- Clostridium tetani (strain Massachusetts / E88): coaD (Q895N8; by sequence model)
- Coprothermobacter proteolyticus (strain ATCC 35245 / DSM 5265 / OCM 4 / BT): coaD (B5Y7V9; by sequence model)
- Corynebacterium diphtheriae (strain ATCC 700971 / NCTC 13129 / Biotype gravis): coaD (Q6NHJ8; by sequence model)
- Corynebacterium efficiens (strain DSM 44549 / YS-314 / AJ 12310 / JCM 11189 / NBRC 100395): coaD (Q8FPP9; by sequence model)
- Corynebacterium glutamicum (strain ATCC 13032 / DSM 20300 / JCM 1318 / BCRC 11384 / CCUG 27702 / LMG 3730 / NBRC 12168 / NCIMB 10025 / NRRL B-2784 / 534): coaD (Q8NQU5; by sequence model)
- Corynebacterium glutamicum (strain R): coaD (A4QDU2; by sequence model)
- Coxiella burnetii (strain CbuG_Q212) (Coxiella burnetii (strain Q212)): coaD (B6J216; by sequence model)
- Coxiella burnetii (strain CbuK_Q154) (Coxiella burnetii (strain Q154)): coaD (B6J5S3; by sequence model)
- Coxiella burnetii (strain Dugway 5J108-111): coaD (A9KCX4; by sequence model)
- Coxiella burnetii (strain RSA 331 / Henzerling II): coaD (A9NB23; by sequence model)
- Coxiella burnetii (strain RSA 493 / Nine Mile phase I): coaD (Q83EM7; by sequence model)
- Crocosphaera subtropica (strain ATCC 51142 / BH68) (Cyanothece sp. (strain ATCC 51142)): coaD (B1WS35; by sequence model)
- Cronobacter sakazakii (strain ATCC BAA-894) (Enterobacter sakazakii): coaD (A7MQ98; by sequence model)
- Cupriavidus metallidurans (strain ATCC 43123 / DSM 2839 / NBRC 102507 / CH34) (Ralstonia metallidurans): coaD (Q1LRQ5; by sequence model)
- Cupriavidus necator (strain ATCC 17699 / DSM 428 / KCTC 22496 / NCIMB 10442 / H16 / Stanier 337) (Ralstonia eutropha): coaD (Q0KEQ3; by sequence model)
- Cupriavidus pinatubonensis (strain JMP 134 / LMG 1197) (Cupriavidus necator (strain JMP 134)): coaD (Q476G3; by sequence model)
- Cupriavidus taiwanensis (strain DSM 17343 / BCRC 17206 / CCUG 44338 / CIP 107171 / LMG 19424 / R1) (Ralstonia taiwanensis (strain LMG 19424)): coaD (B2AGT3; by sequence model)
- Cutibacterium acnes (strain DSM 16379 / KPA171202) (Propionibacterium acnes): coaD (Q6A7Q4; by sequence model)
- Cyanothece sp. (strain PCC 7425 / ATCC 29141): coaD (B8HPS4; by sequence model)
- Cytophaga hutchinsonii (strain ATCC 33406 / DSM 1761 / CIP 103989 / NBRC 15051 / NCIMB 9469 / D465): coaD (Q11RP5; by sequence model)
- Dehalococcoides mccartyi (strain ATCC BAA-2100 / JCM 16839 / KCTC 5957 / BAV1): coaD (A5FSN4; by sequence model)
- Dehalococcoides mccartyi (strain ATCC BAA-2266 / KCTC 15142 / 195) (Dehalococcoides ethenogenes (strain 195)): coaD (Q3ZA11; by sequence model)
- Dehalococcoides mccartyi (strain CBDB1): coaD (Q3ZWQ5; by sequence model)
- Deinococcus deserti (strain DSM 17065 / CIP 109153 / LMG 22923 / VCD115): coaD (C1CY24; by sequence model)
- Deinococcus geothermalis (strain DSM 11300 / CIP 105573 / AG-3a): coaD (Q1J1P5; by sequence model)
- Deinococcus radiodurans (strain ATCC 13939 / DSM 20539 / JCM 16871 / CCUG 27074 / LMG 4051 / NBRC 15346 / NCIMB 9279 / VKM B-1422 / R1): coaD (Q9RWM4; by sequence model)
- Desulfatibacillum aliphaticivorans: coaD (B8FI62; by sequence model)
- Desulfitobacterium hafniense (strain DSM 10664 / DCB-2): coaD (B8FTK5; by sequence model)
- Desulfitobacterium hafniense (strain Y51): coaD (Q24XZ0; by sequence model)
- Desulforamulus reducens (strain ATCC BAA-1160 / DSM 100696 / MI-1) (Desulfotomaculum reducens): coaD (A4J698; by sequence model)
- Desulforudis audaxviator (strain MP104C): coaD (B1I2E4; by sequence model)
- Desulfosudis oleivorans (strain DSM 6200 / JCM 39069 / Hxd3) (Desulfococcus oleovorans): coaD (A8ZXR7; by sequence model)
- Desulfotalea psychrophila (strain LSv54 / DSM 12343): coaD (Q6AJH7; by sequence model)
- Dichelobacter nodosus (strain VCS1703A): coaD (A5EXY9; by sequence model)
- Dictyoglomus thermophilum (strain ATCC 35947 / DSM 3960 / H-6-12): coaD (B5YEA6; by sequence model)
- Dictyoglomus turgidum (strain DSM 6724 / Z-1310): coaD (B8E2S1; by sequence model)
- Dinoroseobacter shibae (strain DSM 16493 / NCIMB 14021 / DFL 12): coaD (A8LME1; by sequence model)
- Ectopseudomonas mendocina (strain ymp) (Pseudomonas mendocina): coaD (A4Y022; by sequence model)
- Edwardsiella ictaluri (strain 93-146): coaD (C5B9D9; by sequence model)
- Enterobacter sp. (strain 638): coaD (A4W515; by sequence model)
- Enterococcus faecalis (strain ATCC 700802 / V583): coaD (Q831P9; by sequence model)
- Erwinia tasmaniensis (strain DSM 17950 / CFBP 7177 / CIP 109463 / NCPPB 4357 / Et1/99): coaD (B2VF71; by sequence model)
- Escherichia coli (strain 55989 / EAEC): coaD (B7L747; by sequence model)
- Escherichia coli (strain ATCC 8739 / DSM 1576 / NBRC 3972 / NCIMB 8545 / WDCM 00012 / Crooks): coaD (B1IZF9; by sequence model)
- Escherichia coli (strain K12 / DH10B): coaD (B1X968; by sequence model)
- Escherichia coli (strain K12 / MC4100 / BW2952): coaD (C4ZXM6; by sequence model)
- Escherichia coli (strain SE11): coaD (B6I3L1; by sequence model)
- Escherichia coli (strain SMS-3-5 / SECEC): coaD (B1LK71; by sequence model)
- Escherichia coli (strain UTI89 / UPEC): coaD (Q1R4V9; by sequence model)
- Escherichia coli O127:H6 (strain E2348/69 / EPEC): coaD (B7ULI9; by sequence model)
- Escherichia coli O139:H28 (strain E24377A / ETEC): coaD (A7ZTI5; by sequence model)
- Escherichia coli O157:H7: coaD (P0A6I7; by sequence model)
- Escherichia coli O157:H7 (strain EC4115 / EHEC): coaD (B5YWD2; by sequence model)
- Escherichia coli O17:K52:H18 (strain UMN026 / ExPEC): coaD (B7NET8; by sequence model)
- Escherichia coli O45:K1 (strain S88 / ExPEC): coaD (B7MFJ5; by sequence model)
- Escherichia coli O6:H1 (strain CFT073 / ATCC 700928 / UPEC): coaD (Q8FC88; by sequence model)
- Escherichia coli O6:K15:H31 (strain 536 / UPEC): coaD (Q0TBH5; by sequence model)
- Escherichia coli O7:K1 (strain IAI39 / ExPEC): coaD (B7NPE0; by sequence model)
- Escherichia coli O8 (strain IAI1): coaD (B7M4B8; by sequence model)
- Escherichia coli O81 (strain ED1a): coaD (B7N1T5; by sequence model)
- Escherichia coli O9:H4 (strain HS): coaD (A8A696; by sequence model)
- Escherichia fergusonii (strain ATCC 35469 / DSM 13698 / CCUG 18766 / IAM 14443 / JCM 21226 / LMG 7866 / NBRC 102419 / NCTC 12128 / CDC 0568-73): coaD (B7LVJ5; by sequence model)
- Exiguobacterium artemiae (strain DSM 17290 / CCUG 55495 / CIP 109462 / JCM 13490 / 255-15) (Exiguobacterium sibiricum): coaD (B1YIV1; by sequence model)
- Exiguobacterium sp. (strain ATCC BAA-1283 / AT1b): coaD (C4L5T1; by sequence model)
- Finegoldia magna (strain ATCC 29328 / DSM 20472 / WAL 2508) (Peptostreptococcus magnus): coaD (B0S155; by sequence model)
- Flavobacterium johnsoniae (strain ATCC 17061 / DSM 2064 / JCM 8514 / BCRC 14874 / CCUG 350202 / NBRC 14942 / NCIMB 11054 / UW101) (Cytophaga johnsonae): coaD (A5FGN1; by sequence model)
- Flavobacterium psychrophilum (strain ATCC 49511 / DSM 21280 / CIP 103535 / JIP02/86): coaD (A6GXD6; by sequence model)
- Francisella philomiragia subsp. philomiragia (strain ATCC 25017 / CCUG 19701 / FSC 153 / O#319-036): coaD (B0TYA1; by sequence model)
- Francisella tularensis subsp. holarctica (strain FTNF002-00 / FTA): coaD (A7ND27; by sequence model)
- Francisella tularensis subsp. holarctica (strain LVS): coaD (Q2A2Q6; by sequence model)
- Francisella tularensis subsp. holarctica (strain OSU18): coaD (Q0BL95; by sequence model)
- Francisella tularensis subsp. mediasiatica (strain FSC147): coaD (B2SHB2; by sequence model)
- Francisella tularensis subsp. novicida (strain ATCC 15482 / CCUG 33449 / U112): coaD (A0Q5Y0; by sequence model)
- Francisella tularensis subsp. tularensis (strain FSC 198): coaD (Q14IN9; by sequence model)
- Francisella tularensis subsp. tularensis (strain SCHU S4 / Schu 4): coaD (Q5NH87; by sequence model)
- Francisella tularensis subsp. tularensis (strain WY96-3418): coaD (A4IZ18; by sequence model)
- Frankia alni (strain DSM 45986 / CECT 9034 / ACN14a): coaD (Q0RDM7; by sequence model)
- Frankia casuarinae (strain DSM 45818 / CECT 9043 / HFP020203 / CcI3): coaD (Q2J6Y5; by sequence model)
- Fusobacterium nucleatum subsp. nucleatum (strain ATCC 25586 / DSM 15643 / BCRC 10681 / CIP 101130 / JCM 8532 / KCTC 2640 / LMG 13131 / VPI 4355): coaD (Q8RGX1; by sequence model)
- Geobacillus kaustophilus (strain HTA426): coaD (Q5L0Z6; by sequence model)
- Geobacillus sp. (strain WCH70): coaD (C5D8K3; by sequence model)
- Geobacillus thermodenitrificans (strain NG80-2): coaD (A4ILY8; by sequence model)
- Geobacter metallireducens (strain ATCC 53774 / DSM 7210 / GS-15): coaD (Q39UT4; by sequence model)
- Geobacter sp. (strain M21): coaD (C6DZ58; by sequence model)
- Geobacter sulfurreducens (strain ATCC 51573 / DSM 12127 / PCA): coaD (Q74DS2; by sequence model)
- Geotalea daltonii (strain DSM 22248 / JCM 15807 / FRC-32) (Geobacter daltonii): coaD (B9M4U3; by sequence model)
- Geotalea uraniireducens (strain Rf4) (Geobacter uraniireducens): coaD (A5G4G0; by sequence model)
- Gillisella ampelina (strain ATCC BAA-846 / DSM 112012 / S4) (Agrobacterium vitis): coaD (B9JWW7; by sequence model)
- Glaesserella parasuis serovar 5 (strain SH0165) (Haemophilus parasuis): coaD (B8F6N2; by sequence model)
- Gloeobacter violaceus (strain ATCC 29082 / PCC 7421): coaD (Q7NMB9; by sequence model)
- Gloeothece citriformis (strain PCC 7424) (Cyanothece sp. (strain PCC 7424)): coaD (B7KEW8; by sequence model)
- Haemophilus ducreyi (strain 35000HP / ATCC 700724): coaD (Q7VNN7; by sequence model)
- Haemophilus influenzae (strain 86-028NP): coaD (Q4QMR6; by sequence model)
- Haemophilus influenzae (strain ATCC 51907 / DSM 11121 / KW20 / Rd): coaD (P44805; by sequence model)
- Haemophilus influenzae (strain PittEE): coaD (A5UE83; by sequence model)
- Haemophilus influenzae (strain PittGG): coaD (A5UHE3; by sequence model)
- Hahella chejuensis (strain KCTC 2396): coaD (Q2SN79; by sequence model)
- Halalkalibacterium halodurans (strain ATCC BAA-125 / DSM 18197 / FERM 7344 / JCM 9153 / C-125) (Bacillus halodurans): coaD (Q9K9Q6; by sequence model)
- Halorhodospira halophila (strain DSM 244 / SL1) (Ectothiorhodospira halophila (strain DSM 244 / SL1)): coaD (A1WZG0; by sequence model)
- Hamiltonella defensa subsp. Acyrthosiphon pisum (strain 5AT): coaD (C4K764; by sequence model)
- Helicobacter acinonychis (strain Sheeba): coaD (Q17V95; by sequence model)
- Helicobacter hepaticus (strain ATCC 51449 / 3B1): coaD (Q7VGG0; by sequence model)
- Helicobacter pylori (strain DSM 105292 / G27): coaD (B5Z994; by sequence model)
- Helicobacter pylori (strain HPAG1): coaD (Q1CRB7; by sequence model)
- Helicobacter pylori (strain J99 / ATCC 700824) (Campylobacter pylori J99): coaD (Q9ZJE4; by sequence model)
- Helicobacter pylori (strain P12): coaD (B6JNX3; by sequence model)
- Helicobacter pylori (strain Shi470): coaD (B2UVM0; by sequence model)
- Heliobacterium modesticaldum (strain ATCC 51547 / Ice1): coaD (B0TGU9; by sequence model)
- Herminiimonas arsenicoxydans: coaD (A4G927; by sequence model)
- Herpetosiphon aurantiacus (strain ATCC 23779 / DSM 785 / 114-95): coaD (A9AWY7; by sequence model)
- Histophilus somni (strain 129Pt) (Haemophilus somnus): coaD (Q0I593; by sequence model)
- Histophilus somni (strain 2336) (Haemophilus somnus): coaD (B0URI7; by sequence model)
- Hydrogenovibrio crunogenus (strain DSM 25203 / XCL-2) (Thiomicrospira crunogena): coaD (Q31EA3; by sequence model)
- Idiomarina loihiensis (strain ATCC BAA-735 / DSM 15497 / L2-TR): coaD (Q5QUN6; by sequence model)
- Janthinobacterium sp. (strain Marseille) (Minibacterium massiliensis): coaD (A6T2S8; by sequence model)
- Klebsiella pneumoniae: coaD (Q9XC89; by sequence model)
- Klebsiella pneumoniae subsp. pneumoniae (strain ATCC 700721 / MGH 78578): coaD (A6TFM5; by sequence model)
- Klebsiella variicola (strain 342) (Klebsiella pneumoniae): coaD (B5XTG9; by sequence model)
- Kocuria rhizophila (strain ATCC 9341 / DSM 348 / NBRC 103217 / DC2201): coaD (B2GFL8; by sequence model)
- Kosmotoga olearia (strain ATCC BAA-1733 / DSM 21960 / TBF 19.5.1): coaD (C5CFP6; by sequence model)
- Lachnoclostridium phytofermentans (strain ATCC 700394 / DSM 18823 / ISDg) (Clostridium phytofermentans): coaD (A9KNU8; by sequence model)
- Lachnospira eligens (strain ATCC 27750 / DSM 3376 / VPI C15-48 / C15-B4) (Eubacterium eligens): coaD (C4Z0C3; by sequence model)
- Lacticaseibacillus casei (strain BL23) (Lactobacillus casei): coaD (B3WE28; by sequence model)
- Lacticaseibacillus paracasei (strain ATCC 334 / BCRC 17002 / CCUG 31169 / CIP 107868 / KCTC 3260 / NRRL B-441) (Lactobacillus paracasei): coaD (Q039M3; by sequence model)
- Lactiplantibacillus plantarum (strain ATCC BAA-793 / NCIMB 8826 / WCFS1) (Lactobacillus plantarum): coaD (Q88VC8; by sequence model)
- Lactobacillus acidophilus (strain ATCC 700396 / NCK56 / N2 / NCFM): coaD (Q5FKS7; by sequence model)
- Lactobacillus gasseri (strain ATCC 33323 / DSM 20243 / BCRC 14619 / CIP 102991 / JCM 1131 / KCTC 3163 / NCIMB 11718 / NCTC 13722 / AM63): coaD (Q042S6; by sequence model)
- Lactobacillus helveticus (strain DPC 4571): coaD (A8YUR4; by sequence model)
- Lactobacillus johnsonii (strain CNCM I-12250 / La1 / NCC 533): coaD (Q74JV6; by sequence model)
- Lactococcus lactis subsp. cremoris (strain MG1363): coaD (A2RNW2; by sequence model)
- Lactococcus lactis subsp. cremoris (strain SK11): coaD (Q02VX0; by sequence model)
- Lactococcus lactis subsp. lactis (strain IL1403) (Streptococcus lactis): coaD (Q9CDQ6; by sequence model)
- Latilactobacillus sakei subsp. sakei (strain 23K) (Lactobacillus sakei subsp. sakei): coaD (Q38WQ7; by sequence model)
- Lawsonia intracellularis (strain PHE/MN1-00): coaD (Q1MRN8; by sequence model)
- Legionella pneumophila (strain Corby): coaD (A5IH08; by sequence model)
- Legionella pneumophila (strain Lens): coaD (Q5WYZ4; by sequence model)
- Legionella pneumophila (strain Paris): coaD (Q5X7J6; by sequence model)
- Legionella pneumophila subsp. pneumophila (strain Philadelphia 1 / ATCC 33152 / DSM 7513): coaD (Q5ZY26; by sequence model)
- Leifsonia xyli subsp. xyli (strain CTCB07): coaD (Q6AFJ7; by sequence model)
- Leptospira biflexa serovar Patoc (strain Patoc 1 / ATCC 23582 / Paris): coaD (B0SJR1; by sequence model)
- Leptospira biflexa serovar Patoc (strain Patoc 1 / Ames): coaD (B0S9J5; by sequence model)
- Leptospira borgpetersenii serovar Hardjo-bovis (strain JB197): coaD (Q04P85; by sequence model)
- Leptospira borgpetersenii serovar Hardjo-bovis (strain L550): coaD (Q056E9; by sequence model)
- Leptospira interrogans serogroup Icterohaemorrhagiae serovar Lai (strain 56601): coaD (Q8EYP6; by sequence model)
- Leptospira interrogans serogroup Icterohaemorrhagiae serovar copenhageni (strain Fiocruz L1-130): coaD (Q72M66; by sequence model)
- Leuconostoc citreum (strain KM20): coaD (B1MXS2; by sequence model)
- Leuconostoc mesenteroides subsp. mesenteroides (strain ATCC 8293 / DSM 20343 / BCRC 11652 / CCM 1803 / JCM 6124 / NCDO 523 / NBRC 100496 / NCIMB 8023 / NCTC 12954 / NRRL B-1118 / 37Y): coaD (Q03VT9; by sequence model)
- Levilactobacillus brevis (strain ATCC 367 / BCRC 12310 / CIP 105137 / JCM 1170 / LMG 11437 / NCIMB 947 / NCTC 947) (Lactobacillus brevis): coaD (Q03QM5; by sequence model)

Enzyme classification: EC 2.7.7.3, pantetheine-phosphate adenylyltransferase
Gene Ontology function: GO:0004595 pantetheine-phosphate adenylyltransferase activity
Cross-references: EcoCyc PANTEPADENYLYLTRAN-RXN; MetaCyc PANTEPADENYLYLTRAN-RXN; Reactome R-HSA-196754.4; KEGG R03035
Rhea entry RHEA:19801. (part 1 of 2)
